Subunit: ELMO1
Organism: Homo sapiens

Complexes listed under this subunit:
1. ELMO1 x2 [PDB; PDB:2vsz]
2. ELMO1, DOCK5 x2 [PDB; PDB:8jhk]
3. RHOG x4, ELMO1 x4 [PDB; PDB:7y4a]
4. RHOG, ELMO1, DOCK5 [PDB; PDB:8xm7]
5. ELMO1-DOCK1-CRKII complex: CRK, DOCK1, ELMO1 [CORUM, Compleat; PMID 16025104]
6. ELMO1-DOCK1 complex: DOCK1, ELMO1 [CORUM, Compleat, KEGG-MEDICUS, hu.MAP2; PMID 12134158]
7. ELMO1-DOCK2 complex: ELMO1 x2, DOCK2 x2 [CORUM, Compleat, PDB; PMID 12134158; PDB:3a98, PDB:6tgb]